Pathway: L-leucine biosynthesis
Organism: Shewanella oneidensis (strain ATCC 700550 / JCM 31522 / CIP 106686 / LMG 19005 / NCIMB 14063 / MR-1)

Class: Amino-acid biosynthesis

Sub-pathway: L-leucine from 3-methyl-2-oxobutanoate
Step 1 of 4: 2-isopropylmalate synthase, gene leuA (SO_4236), UniProt Q8E9N2, EC 2.3.3.13
  3-methyl-2-oxobutanoate + acetyl-CoA + H2O = (2S)-2-isopropylmalate + CoA + H(+) [RHEA:21524]
  Cofactors: Mn(2+)
  Location: Cytoplasm
  Evidence for the pathway: by sequence model
Step 2 of 4: 3-isopropylmalate dehydratase large subunit, gene leuC (SO_4234), UniProt Q8E9N4, EC 4.2.1.33
  (2R,3S)-3-isopropylmalate = (2S)-2-isopropylmalate [RHEA:32287]
  Cofactors: [4Fe-4S] cluster
  Evidence for the pathway: by sequence model
Step 2 of 4: 3-isopropylmalate dehydratase small subunit, gene leuD (SO_4233), UniProt Q8E9N5, EC 4.2.1.33
  (2R,3S)-3-isopropylmalate = (2S)-2-isopropylmalate [RHEA:32287]
  Function: Catalyzes the isomerization between 2-isopropylmalate and 3-isopropylmalate, via the formation of 2-isopropylmaleate.
  Evidence for the pathway: by sequence model
Step 3 of 4: 3-isopropylmalate dehydrogenase, gene leuB (SO_4235), UniProt Q8E9N3, EC 1.1.1.85
  (2R,3S)-3-isopropylmalate + NAD(+) = 4-methyl-2-oxopentanoate + CO2 + NADH [RHEA:32271]
  Cofactors: Mg(2+), Mn(2+)
  Location: Cytoplasm
  Function: Catalyzes the oxidation of 3-carboxy-2-hydroxy-4-methylpentanoate (3-isopropylmalate) to 3-carboxy-4-methyl-2-oxopentanoate. The product decarboxylates to 4-methyl-2 oxopentanoate.
  Evidence for the pathway: by sequence model
